Curated chemical-gene interactions, Comparative Toxicogenomics Database
Organism: organism not stated

Interactions in context:
- CYP2E1 affects the oxidation of the compound (PMID 17341656)

Compound: vinyl carbamate (MeSH C017963)
